satb2 (ZFIN:ZDB-GENE-070912-212)
GO-CAM causal activity model. Organism: Danio rerio.

Annotated activities:
- satb2 acts causally upstream of or within epiboly involved in gastrulation with mouth forming second [mutant phenotype: PMID 20814748]